Reaction catalysed:
- (R)-carnitinamide + H2O = (R)-carnitine + NH4(+)
Rhea reactions: (R)-carnitinamide + H2O = (R)-carnitine + NH4(+) (RHEA:17537)

This is EC 3.5.1.73, carnitinamidase.
Class: Hydrolases (EC 3.-.-.-) > Acting on carbon-nitrogen bonds, other than peptide bonds (EC 3.5.-.-) > In linear amides (EC 3.5.1.-)
Comments:
- Does not act on D-carnitinamide.
